CACNG4: pathway-derived functional interactions
Reactome functional interaction network. Organism: Homo sapiens.

- CACNG4 is acted on by [catalysis] CAMK2A, CAMK2B, CAMK2D, CAMK2G.
- CACNG4 is functionally linked, without direction, to [same complex, shared input] ADAM23, LGI1.
- CACNG4 is functionally linked, without direction, to [same complex] ADAM22, CACNA1C, CACNA1E, CACNA2D2, CACNB1, CACNB2, DLG4, MDM2.
- CACNG4 is functionally linked, without direction, to [shared input] AKAP5, DLG1, EPB41L1, GRIA1, GRIA3, GRIA4, MYO6.